Type: protein
Organism: Homo sapiens

Curated causal relations that act on it:
1. IL17A (Interleukin-17A) up-regulates [this protein] by binding.
  Evidence (PMID 9367539; Homo sapiens, T-lymphocyte): Binding studies suggest that recombinant hil-17 binds to the hil-17r with low affinity. Monoclonal antibodies (mabs) generated against the hil-17r were able to block the il-17-induced production of cytokine from human foreskin fibroblast (hff) cells.
2. GSK3A (Glycogen synthase kinase-3 alpha) destabilizes [this protein] by phosphorylation at Thr780 (MVLTDPHtPYEEEQR).
  Evidence (PMID 26871944; Homo sapiens, HEK-293 cell): Glycogen synthase kinase 3 (GSK3) constitutively bound to and phosphorylated IL-17RA at T780, leading to ubiquitination and proteasome-mediated degradation of IL-17RA, thus inhibiting IL-17-mediated inflammation.
3. GSK3B (Glycogen synthase kinase-3 beta) destabilizes [this protein] by phosphorylation at Thr780 (MVLTDPHtPYEEEQR).
  Evidence (PMID 26871944; Homo sapiens, HEK-293 cell): Glycogen synthase kinase 3 (GSK3) constitutively bound to and phosphorylated IL-17RA at T780, leading to ubiquitination and proteasome-mediated degradation of IL-17RA, thus inhibiting IL-17-mediated inflammation.
4. GSK3B (Glycogen synthase kinase-3 beta) down-regulates the quantity of [this protein] by phosphorylation.
  Evidence (PMID 26871944; Homo sapiens): GSK3beta constitutively binds to and phosphorylates IL-17RA. Glycogen synthase kinase 3 (GSK3) constitutively bound to and phosphorylated IL-17RA at T780, leading to ubiquitination and proteasome-mediated degradation of IL-17RA, thus inhibiting IL-17-mediated inflammation.

Regulated entity: IL17RA
Identifier: Q96F46
Protein name: Interleukin-17 receptor A